Relations of Homo sapiens H2BC21 in Comparative Toxicogenomics Database, through Pathway Commons
Gene-to-gene relations here were derived automatically, often by joining two papers through a shared chemical. They need not mean that one gene acts on the other.

H2BC21 has its expression controlled by NOG [PMID 27188386]; PIK3CA [PMID 20453058].
H2BC21 is affected by (-)-demecolcine [PMID 23649840]; 17beta-estradiol [PMID 16474171]; 2,3,7,8-tetrachlorodibenzodioxine [PMID 21570461, 21632981, 22574217]; 3-methylcholanthrene [PMID 20348232]; 4,4'-sulfonyldiphenol [PMID 34186270]; CGP 52608 [PMID 28238834]; Copper [PMID 20971185]; Delta(9)-tetrahydrocannabinol [PMID 21542829, 29691375]; Enterolactone [PMID 19167446]; Lactic Acid [PMID 30851411]; N(alpha)-methyl-L-tryptophan [PMID 31054353]; N,N,N',N'-tetrakis(2-pyridylmethyl)ethylenediamine [PMID 19013360]; N-Nitrosopyrrolidine [PMID 32234424]; N-methyl-4-phenylpyridinium [PMID 24810058]; Resveratrol [PMID 19371625]; Vincristine [PMID 23649840]; acrylamide [PMID 32763439]; aflatoxin B1 [PMID 21641981, 27153756]; aldehyde [PMID 25014914]; all-trans-retinoic acid [PMID 7501971, 16249480, 17185360, 17428788, 17761849, 17851529 and 3 more]; aristolochic acid A [PMID 33212167]; atrazine [PMID 22378314]; azathioprine [PMID 22623647]; beauvericin [PMID 32407736]; benzene [PMID 19162166].
H2BC21 is affected by benzo[a]pyrene [PMID 19770486, 20106945, 21632981, 22228805, 33044785]; benzo[a]pyrene diol epoxide I [PMID 19150397, 20382639]; birabresib [PMID 27388964]; bisphenol A [PMID 16474171, 34186270]; bisphenol F [PMID 34186270]; butanal [PMID 26079696]; copper(II) chloride [PMID 34921933]; copper(II) sulfate [PMID 19549813]; coumestrol [PMID 19167446]; crocidolite asbestos [PMID 18687144]; cyclosporin A [PMID 20106945, 21632981, 25562108]; dimethylarsinous acid [PMID 23876855]; dioxygen [PMID 26516004]; dorsomorphin [PMID 27188386]; doxorubicin [PMID 25529476, 29803840]; enniatin [PMID 32407736]; entinostat [PMID 26272509, 27188386]; formaldehyde [PMID 20655997, 23649840, 28937961]; genistein [PMID 16474171]; iron dichloride [PMID 35984750]; isoflavones [PMID 16365062]; isotretinoin [PMID 20436886]; mercury dibromide [PMID 26272509, 27188386]; methyl methanesulfonate [PMID 23649840]; methylisothiazolinone [PMID 31629900].
H2BC21 is affected by niclosamide [PMID 36318118]; ozone [PMID 35430440]; p-chloromercuribenzoic acid [PMID 26272509, 27188386]; paracetamol [PMID 21420995, 29067470]; paraoxon [PMID 20931991]; pentanal [PMID 26079696]; perfluorononanoic acid [PMID 32588087]; perfluorooctanoic acid [PMID 36326898]; phenylmercury acetate [PMID 26272509, 27188386]; polychlorobiphenyl [PMID 16474171]; propanal [PMID 26079696]; rotenone [PMID 29955902]; silicon dioxide [PMID 23806026, 25351596, 25895662]; sodium arsenite [PMID 12679051, 23876855, 25266719]; sodium dodecyl sulfate [PMID 31734321]; sunitinib [PMID 31533062]; trichostatin A [PMID 24935251]; triclosan [PMID 30510588]; troglitazone [PMID 19140230]; valproic acid [PMID 23179753, 24383497, 25192806, 25979313, 26272509, 27188386 and 2 more]; vorinostat [PMID 27188386]; zoledronic acid [PMID 24714768].
H2BC21 is in a complex with AHR; RORA.